Myo5a (myosin VA)
Mus musculus, PhosphoSitePlus regulatory sites

Protein type: Motility/polarity/chemotaxis; Motor
UniProt: Q99104

Modified sites with a known effect (1):
- S1650 phosphorylation: GLRKRTSsIADEGTY | function: molecular association, regulation | protein binding: ACTN1 (induced) | PMID 17515613
